Organism: Homo sapiens
Category: Metabolite Pathway / Drug Action

## Summary
GSK-1004723 is an H1-antihistamine. H1-antihistamines interfere with the agonist action of histamine at the H1 receptor and are administered to attenuate inflammatory process in order to treat conditions such as allergic rhinitis, allergic conjunctivitis, and urticaria. H1-antihistamines act on H1 receptors in T-cells to inhibit the immune response, in blood vessels to constrict dilated blood vessels, and in smooth muscles of lungs and intestines to relax those muscles. H1-antihistamines interfere with the agonist action of histamine at the H1 receptor and are administered to attenuate inflammatory process in order to treat conditions such as allergic rhinitis, allergic conjunctivitis, and urticaria. H1-antihistamines act on H1 receptors in T-cells to inhibit the immune response, in blood vessels to constrict dilated blood vessels, and in smooth muscles of lungs and intestines to relax those muscles. Allergies causes blood vessel dilation which causes swelling (edema) and fluid leakage. GSK-1004723 also inhibits the H1 histamine receptor on bronchiole smooth muscle myocytes. This normally activates the Gq signalling cascade which activates phospholipase C which catalyzes the production of Inositol 1,4,5-trisphosphate (IP3) and Diacylglycerol (DAG). Because of the inhibition, IP3 doesn't activate the release of calcium from the sarcoplasmic reticulum, and DAG doesn't activate the release of calcium into the cytosol of the endothelial cell. This causes a low concentration of calcium in the cytosol, and it, therefore, cannot bind to calmodulin.Calcium bound calmodulin is required for the activation of myosin light chain kinase. This prevents the phosphorylation of myosin light chain 3, causing an accumulation of myosin light chain 3. This causes muscle relaxation, opening up the bronchioles in the lungs, making breathing easier.

## Proteins
Protein kinase C alpha type (PRKCA, P17252); Myosin light chain kinase, smooth muscle (MYLK, Q15746); Histamine H1 receptor (HRH1, P35367); Voltage-dependent P/Q-type calcium channel subunit alpha-1A (CACNA1A, O00555); Voltage-dependent L-type calcium channel subunit beta-1 (CACNB1, Q02641); Voltage-dependent calcium channel subunit alpha-2/delta-2 (CACNA2D2, Q9NY47); Inositol 1,4,5-trisphosphate receptor type 1 (ITPR1, Q14643); Myosin light chain 3 (MYL3, P08590); Calmodulin-1 (CALM1, P0DP23); Phospholipase; Calmodulin; Kinase

## Genes in the diagram
GNAQ, PLCB1, PPP1CB

## Compounds and other labels in the diagram
Calcium; diacylglycerol; Histamine; Inhibition; Inositol 1,4,5-trisphosphate; Magnesium; Manganese; Phosphatidylinositol 4,5-bisphosphate; Protein

## References
PMID 29126136, PMID 17139284, PMID 17016423, PMID 26499181, PMID 6385987, PMID 7925473, PMID 12508121, PMID 3417683, PMID 3357795, PMID 2789520, PMID 11118617, PMID 10760467, PMID 9628581, PMID 10198165, PMID 8575746

Pathway: GSK-1004723 H1 Antihistamine Smooth Muscle Relaxation Action Pathway (SMP0174955)